Organism: Homo sapiens
Source: Surfaceome, subclasses

Members (4):
1. NIPAL1, NIPAL2, NIPAL3, NIPAL4

Category: DMT;NIPA;SLC